Reaction: Protein N-phosphohistidine + D-Sorbitol <-> Protein histidine + D-Sorbitol 6-phosphate (SABIO-RK)
Pathways: Fructose and mannose metabolism; Metabolic pathways
KEGG Reaction: R05820